A compound

Classification:
* Endocrine disrupting compounds > Pesticides and herbicides > Dithiocarbamate pesticides
* Pesticides > Pesticides > Fungicides > Dithiocarbamate fungicides

This compound is Metiram.
KEGG compound C18144

Cross-references:
* CAS: 9006-42-2
* PubChem: 96024361
* ChEBI: 81539
* NIKKAJI: J948B
